Reaction: H2O + Poly(epsilon-caprolactone) <-> 6-Hydroxyhexanoate + Poly(epsilon-caprolactone) (SABIO-RK)

Burkholderia cepacia: Carboxylic ester hydrolases (EC 3.1.1), lip (P22088). Source: Isolation of a novel cutinase homolog with polyethylene terephthalate-degrading activity from leaf-branch compost by using a metagenomic approach (PMID 22194294).
  - H2O + Poly(epsilon-caprolactone) => 6-Hydroxyhexanoate + Poly(epsilon-caprolactone)
Thermomonospora curvata: Carboxylic ester hydrolases (EC 3.1.1), Tcur_0390 (D1A2H1). Source: Functional characterization and structural modeling of synthetic polyester-degrading hydrolases from Thermomonospora curvata (PMID 25405080).
  - Poly(epsilon-caprolactone) + H2O => 6-Hydroxyhexanoate + Poly(epsilon-caprolactone)
Thermomonospora curvata: Carboxylic ester hydrolases (EC 3.1.1), Tcur_1278 (D1A9G5). Source: Functional characterization and structural modeling of synthetic polyester-degrading hydrolases from Thermomonospora curvata (PMID 25405080).
  - Poly(epsilon-caprolactone) + H2O => 6-Hydroxyhexanoate + Poly(epsilon-caprolactone)
unknown prokaryotic organism: Carboxylic ester hydrolases (EC 3.1.1), G9BY57. Source: Isolation of a novel cutinase homolog with polyethylene terephthalate-degrading activity from leaf-branch compost by using a metagenomic approach (PMID 22194294).
  - H2O + Poly(epsilon-caprolactone) => 6-Hydroxyhexanoate + Poly(epsilon-caprolactone)